Reaction: NADH + cis-9-Hexadecanoic acid = 9Z-Hexadecenal + NAD(+) + H2O
Not balanced or not checked.
Compounds:
- NADH (MNXM10; chebi:57945), C21H27N7O14P2, charge -2, SMILES NC(=O)C1=CN([C@@H]2O[C@H](COP(=O)([O-])OP(=O)([O-])OC[C@H]3O[C@@H](N4C=NC5=C4N=CN=C5N)[C@H](O)[C@@H]3O)[C@@H](O)[C@H]2O)C=CC1
- cis-9-Hexadecanoic acid (MNXM167447; sabiorkM:20827)
- 9Z-Hexadecenal (MNXM1107959; chebi:179683), C16H30O, charge 0, SMILES CCCCCC/C=C\CCCCCCCC=O
- NAD(+) (MNXM8; chebi:57540), C21H26N7O14P2, charge -1, SMILES NC(=O)C1=CC=C[N+]([C@@H]2O[C@H](COP(=O)([O-])OP(=O)([O-])OC[C@H]3O[C@@H](N4C=NC5=C4N=CN=C5N)[C@H](O)[C@@H]3O)[C@@H](O)[C@H]2O)=C1
- H2O (WATER; mnx:WATER), H2O, charge 0, SMILES [H]O[H]

The same reaction in each source database:
- SABIO-RK: NAD+ + H2O + cis-9-Hexadecanal = NADH + H+ + cis-9-Hexadecanoic acid

Names: long-chain-aldehyde dehydrogenase
EC numbers: 1.2.1.48 (long-chain-aldehyde dehydrogenase)
Source identifiers: SABIO-RK 6797
MetaNetX MNXR132955
